Doxorubicin (part 12 of 15)
Rattus norvegicus, Comparative Toxicogenomics Database, MeSH D004317

- Doxorubicin results in increased leukocyte migration involved in inflammatory response, in Myocytes, Cardiac (PMID 34635025)
- Doxorubicin results in increased leukocyte migration involved in inflammatory response, in Heart (PMID 33882726, 34369273, 38651543)
- Luteolin inhibits the reaction [Doxorubicin results in increased leukocyte migration involved in inflammatory response], in Liver (PMID 33827303)
- morin inhibits the reaction [Doxorubicin results in increased leukocyte migration involved in inflammatory response], in Liver (PMID 31100273)
- 3,4-dihydroxyphenylethanol inhibits the reaction [Doxorubicin results in decreased lipid catabolic process], in Heart (PMID 24727461)
- Amiloride inhibits the reaction [[Doxorubicin affects lipid catabolic process] which results in increased abundance of Malondialdehyde], in Hippocampus (PMID 34656704)
- caryophyllene inhibits the reaction [Doxorubicin results in increased lipid catabolic process] (PMID 30836069)
- Chitosan analog inhibits the reaction [Doxorubicin results in increased lipid catabolic process], in Heart (PMID 30928397)
- chloroquine diphosphate inhibits the reaction [[Doxorubicin co-treated with Thioacetamide] results in increased lipid catabolic process], in Liver (PMID 29133031)
- crocin inhibits the reaction [Doxorubicin results in increased lipid catabolic process], in Heart (PMID 26807765)
- Curcumin inhibits the reaction [[Doxorubicin affects lipid catabolic process] which results in increased abundance of Malondialdehyde], in Heart (PMID 34047412)
- dioscin inhibits the reaction [Doxorubicin results in increased lipid catabolic process], in Kidney (PMID 28082111)
- Doxorubicin affects lipid catabolic process, in Heart, Myoblasts, Cell Line (PMID 32525084)
- Doxorubicin affects lipid catabolic process, in Heart (PMID 32691977, 33484087, 33704910)
- Doxorubicin affects lipid catabolic process, in Myocardium, Mitochondria (PMID 34343525)
- Doxorubicin affects lipid catabolic process, in Hippocampus (PMID 34656704)
- Doxorubicin affects lipid catabolic process, in Serum (PMID 35093381)
- [Doxorubicin affects lipid catabolic process] which results in increased abundance of Malondialdehyde, in Heart, Myoblasts, Cell Line (PMID 32525084)
- [Doxorubicin affects lipid catabolic process] which results in increased abundance of Malondialdehyde, in Heart (PMID 33484087, 33704910, 34047412)
- [Doxorubicin affects lipid catabolic process] which results in increased abundance of Malondialdehyde, in Hippocampus (PMID 34656704)
- [Doxorubicin affects lipid catabolic process] which results in increased abundance of Malondialdehyde, in Serum (PMID 35093381)
- [Doxorubicin affects lipid catabolic process] which results in increased abundance of Thiobarbituric Acid Reactive Substances, in Heart (PMID 32691977)
- [Doxorubicin affects lipid catabolic process] which results in increased abundance of Thiobarbituric Acid Reactive Substances, in Myocardium, Mitochondria (PMID 34343525)
- [Doxorubicin co-treated with Thioacetamide] results in increased lipid catabolic process, in Liver (PMID 29133031)
- Doxorubicin results in decreased lipid catabolic process, in Heart (PMID 24727461)
- Doxorubicin results in increased lipid catabolic process, in Heart (PMID 26807765, 30928397, 31830546)
- Doxorubicin results in increased lipid catabolic process, in Kidney (PMID 17582587, 28082111, 31100273)
- Doxorubicin results in increased lipid catabolic process, in Cerebellum, Mitochondria (PMID 26678157)
- Doxorubicin results in increased lipid catabolic process, in Liver (PMID 17582587, 31100273)
- Doxorubicin results in increased lipid catabolic process, in Plasma (PMID 17582587)
- Doxorubicin results in increased lipid catabolic process, in Embryo, Mammalian, Heart, Cell Line (PMID 30885636)
- Doxorubicin results in increased lipid catabolic process (PMID 30836069)
- [Doxorubicin results in increased lipid catabolic process] which results in increased abundance of Malondialdehyde, in Heart (PMID 31830546)
- [Doxorubicin results in increased lipid catabolic process] which results in increased abundance of Malondialdehyde, in Kidney (PMID 31830546)
- Drugs, Chinese Herbal inhibits the reaction [Doxorubicin results in increased lipid catabolic process], in Plasma (PMID 17582587)
- Drugs, Chinese Herbal inhibits the reaction [Doxorubicin results in increased lipid catabolic process], in Liver (PMID 17582587)
- Drugs, Chinese Herbal inhibits the reaction [Doxorubicin results in increased lipid catabolic process], in Kidney (PMID 17582587)
- Exenatide inhibits the reaction [Doxorubicin results in increased lipid catabolic process], in Embryo, Mammalian, Heart, Cell Line (PMID 30885636)
- geraniol inhibits the reaction [[Doxorubicin affects lipid catabolic process] which results in increased abundance of Thiobarbituric Acid Reactive Substances], in Myocardium, Mitochondria (PMID 34343525)
- Glycyrrhizic Acid inhibits the reaction [[Doxorubicin affects lipid catabolic process] which results in increased abundance of Malondialdehyde], in Heart, Myoblasts, Cell Line (PMID 32525084)
- iodopravadoline inhibits the reaction [caryophyllene inhibits the reaction [Doxorubicin results in increased lipid catabolic process]] (PMID 30836069)
- Melatonin inhibits the reaction [[Doxorubicin affects lipid catabolic process] which results in increased abundance of Malondialdehyde], in Serum (PMID 35093381)
- morin inhibits the reaction [Doxorubicin results in increased lipid catabolic process], in Liver (PMID 31100273)
- morin inhibits the reaction [Doxorubicin results in increased lipid catabolic process], in Kidney (PMID 31100273)
- necrostatin-1 inhibits the reaction [[Doxorubicin affects lipid catabolic process] which results in increased abundance of Malondialdehyde], in Heart (PMID 35137609)
- plumbagin inhibits the reaction [[Doxorubicin affects lipid catabolic process] which results in increased abundance of Thiobarbituric Acid Reactive Substances], in Heart (PMID 32691977)
- Proanthocyanidins inhibits the reaction [[Doxorubicin affects lipid catabolic process] which results in increased abundance of Malondialdehyde], in Heart (PMID 33484087)
- Trimetazidine inhibits the reaction [[Doxorubicin affects lipid catabolic process] which results in increased abundance of Malondialdehyde], in Heart (PMID 33704910)
- Verteporfin inhibits the reaction [Melatonin inhibits the reaction [[Doxorubicin affects lipid catabolic process] which results in increased abundance of Malondialdehyde]], in Serum (PMID 35093381)
- BACH1 protein affects the reaction [[Doxorubicin results in increased lipid oxidation] which results in increased abundance of Malondialdehyde], in Myocytes, Cardiac, Cell Line, Transformed (PMID 38573338)
- betanin inhibits the reaction [[Doxorubicin results in increased lipid oxidation] which results in increased secretion of Malondialdehyde], in Myocytes, Cardiac, Cells, Cultured (PMID 34105389)
- Carvedilol inhibits the reaction [Doxorubicin results in increased lipid oxidation], in Heart (PMID 26036690)
- celastrol inhibits the reaction [Doxorubicin results in increased lipid oxidation], in Heart (PMID 30588110)
- celastrol inhibits the reaction [[Doxorubicin results in increased lipid oxidation] which results in increased abundance of 4-hydroxy-2-nonenal], in Heart (PMID 30588110)
- celastrol inhibits the reaction [[Doxorubicin results in increased lipid oxidation] which results in increased abundance of Malondialdehyde], in Heart (PMID 30588110)
- Curcumin inhibits the reaction [Doxorubicin results in increased lipid oxidation], in Heart (PMID 29315967)
- Curcumin inhibits the reaction [[Doxorubicin results in increased lipid oxidation] which results in increased abundance of Malondialdehyde], in Heart (PMID 29315967)
- Doxorubicin results in increased lipid oxidation, in Heart (PMID 26036690, 29315967, 30588110)
- Doxorubicin results in increased lipid oxidation, in Liver (PMID 26335259, 33827303, 38567888)
- Doxorubicin results in increased lipid oxidation, in Myocytes, Cardiac (PMID 31545955, 34713381)
- Doxorubicin results in increased lipid oxidation, in Kidney (PMID 25411067, 31376360, 33827303)
- Doxorubicin results in increased lipid oxidation, in Mitochondria, Liver (PMID 28642010)
- Doxorubicin results in increased lipid oxidation, in Testis (PMID 28818578)
- Doxorubicin results in increased lipid oxidation, in Prosencephalon (PMID 28815802)
- Doxorubicin results in increased lipid oxidation, in Myocytes, Cardiac, Cells, Cultured (PMID 34105389, 34648132)
- Doxorubicin results in increased lipid oxidation, in Hippocampus (PMID 35843304, 39426736)
- Doxorubicin results in increased lipid oxidation, in Myocytes, Cardiac, Cell Line, Transformed (PMID 38573338)
- [Doxorubicin results in increased lipid oxidation] which results in increased abundance of 4-hydroxy-2-nonenal, in Heart (PMID 30588110)
- [Doxorubicin results in increased lipid oxidation] which results in increased abundance of Lipid Peroxides, in Myocytes, Cardiac, Cells, Cultured (PMID 34648132)
- [Doxorubicin results in increased lipid oxidation] which results in increased abundance of Malondialdehyde, in Liver (PMID 26335259, 33827303, 38567888)
- [Doxorubicin results in increased lipid oxidation] which results in increased abundance of Malondialdehyde, in Myocytes, Cardiac (PMID 31545955, 34713381)
- [Doxorubicin results in increased lipid oxidation] which results in increased abundance of Malondialdehyde, in Kidney (PMID 25411067, 31376360, 33827303)
- [Doxorubicin results in increased lipid oxidation] which results in increased abundance of Malondialdehyde, in Mitochondria, Liver (PMID 28642010)
- [Doxorubicin results in increased lipid oxidation] which results in increased abundance of Malondialdehyde, in Testis (PMID 28818578)
- [Doxorubicin results in increased lipid oxidation] which results in increased abundance of Malondialdehyde, in Heart (PMID 29315967, 30588110)
- [Doxorubicin results in increased lipid oxidation] which results in increased abundance of Malondialdehyde, in Prosencephalon (PMID 28815802)
- [Doxorubicin results in increased lipid oxidation] which results in increased abundance of Malondialdehyde, in Hippocampus (PMID 35843304, 39426736)
- [Doxorubicin results in increased lipid oxidation] which results in increased abundance of Malondialdehyde, in Myocytes, Cardiac, Cell Line, Transformed (PMID 38573338)
- [Doxorubicin results in increased lipid oxidation] which results in increased secretion of Malondialdehyde, in Myocytes, Cardiac, Cells, Cultured (PMID 34105389)
- Ellagic Acid inhibits the reaction [Doxorubicin results in increased lipid oxidation], in Prosencephalon (PMID 28815802)
- Ellagic Acid inhibits the reaction [[Doxorubicin results in increased lipid oxidation] which results in increased abundance of Malondialdehyde], in Prosencephalon (PMID 28815802)
- empagliflozin inhibits the reaction [[Doxorubicin results in increased lipid oxidation] which results in increased abundance of Malondialdehyde], in Hippocampus (PMID 39426736)
- esculetin inhibits the reaction [[Doxorubicin results in increased lipid oxidation] which results in increased abundance of Malondialdehyde], in Liver (PMID 38567888)
- Febuxostat inhibits the reaction [Doxorubicin results in increased lipid oxidation], in Heart (PMID 26036690)
- ferrostatin-1 inhibits the reaction [[Doxorubicin results in increased lipid oxidation] which results in increased abundance of Malondialdehyde], in Myocytes, Cardiac, Cell Line, Transformed (PMID 38573338)
- galangin inhibits the reaction [Doxorubicin results in increased lipid oxidation], in Hippocampus (PMID 35843304)
- galangin inhibits the reaction [[Doxorubicin results in increased lipid oxidation] which results in increased abundance of Malondialdehyde], in Hippocampus (PMID 35843304)
- Luteolin inhibits the reaction [[Doxorubicin results in increased lipid oxidation] which results in increased abundance of Malondialdehyde], in Liver (PMID 33827303)
- Luteolin inhibits the reaction [[Doxorubicin results in increased lipid oxidation] which results in increased abundance of Malondialdehyde], in Kidney (PMID 33827303)
- Nicorandil inhibits the reaction [Doxorubicin results in increased lipid oxidation], in Kidney (PMID 31376360)
- Nicorandil inhibits the reaction [[Doxorubicin results in increased lipid oxidation] which results in increased abundance of Malondialdehyde], in Kidney (PMID 31376360)
- Quercetin inhibits the reaction [Doxorubicin results in increased lipid oxidation], in Kidney (PMID 25411067)
- Quercetin inhibits the reaction [[Doxorubicin results in increased lipid oxidation] which results in increased abundance of Malondialdehyde], in Kidney (PMID 25411067)
- Rosmarinic Acid inhibits the reaction [Doxorubicin results in increased lipid oxidation], in Prosencephalon (PMID 28815802)
- Rosmarinic Acid inhibits the reaction [[Doxorubicin results in increased lipid oxidation] which results in increased abundance of Malondialdehyde], in Prosencephalon (PMID 28815802)
- Silymarin inhibits the reaction [Doxorubicin results in increased lipid oxidation], in Liver (PMID 26335259)
- Silymarin inhibits the reaction [[Doxorubicin results in increased lipid oxidation] which results in increased abundance of Malondialdehyde], in Liver (PMID 26335259)
- SIRT6 protein inhibits the reaction [Doxorubicin results in increased lipid oxidation], in Myocytes, Cardiac (PMID 34713381)
- SIRT6 protein inhibits the reaction [[Doxorubicin results in increased lipid oxidation] which results in increased abundance of Malondialdehyde], in Myocytes, Cardiac (PMID 34713381)
- [Taurine binds to Zinc] inhibits the reaction [Doxorubicin results in increased lipid oxidation], in Liver (PMID 26335259)
- [Taurine binds to Zinc] inhibits the reaction [[Doxorubicin results in increased lipid oxidation] which results in increased abundance of Malondialdehyde], in Liver (PMID 26335259)
- [Taurine co-treated with Zinc Acetate] inhibits the reaction [Doxorubicin results in increased lipid oxidation], in Liver (PMID 26335259)
- [Taurine co-treated with Zinc Acetate] inhibits the reaction [[Doxorubicin results in increased lipid oxidation] which results in increased abundance of Malondialdehyde], in Liver (PMID 26335259)
- zinc protoporphyrin affects the reaction [BACH1 protein affects the reaction [[Doxorubicin results in increased lipid oxidation] which results in increased abundance of Malondialdehyde]], in Myocytes, Cardiac, Cell Line, Transformed (PMID 38573338)
- Doxorubicin results in decreased locomotion (PMID 26678157)
- Doxorubicin results in decreased locomotion involved in locomotory behavior (PMID 39426736)
- empagliflozin inhibits the reaction [Doxorubicin results in decreased locomotion involved in locomotory behavior] (PMID 39426736)
- corosolic acid inhibits the reaction [Doxorubicin results in decreased lysosomal lumen acidification], in Myocytes, Cardiac, Cell Line (PMID 34296331)
- Doxorubicin results in decreased lysosomal lumen acidification, in Myocytes, Cardiac, Cell Line (PMID 34296331)
- betanin inhibits the reaction [[Doxorubicin affects lysosomal membrane organization] which affects lysosomal transport], in Myocytes, Cardiac, Cells, Cultured, Lysosomes (PMID 34105389)
- Chloroquine inhibits the reaction [[Doxorubicin affects lysosomal membrane organization] which affects lysosomal transport], in Myocytes, Cardiac, Cells, Cultured, Lysosomes (PMID 34105389)
- Doxorubicin affects lysosomal membrane organization, in Myocytes, Cardiac, Cells, Cultured, Lysosomes (PMID 34105389)
- [Doxorubicin affects lysosomal membrane organization] which affects lysosomal transport, in Myocytes, Cardiac, Cells, Cultured, Lysosomes (PMID 34105389)
- Doxorubicin affects maintenance of protein location in nucleus, in Myocardium, Cell Line (PMID 37030624)
- [Doxorubicin affects maintenance of protein location in nucleus] which results in decreased import of NFE2L2 protein, in Myocardium, Cell Line (PMID 37030624)
- corilagin inhibits the reaction [Doxorubicin results in decreased malate dehydrogenase activity], in Heart, Mitochondria (PMID 34605098)
- Doxorubicin results in decreased malate dehydrogenase activity, in Heart, Mitochondria (PMID 34605098)
- Acetylcysteine inhibits the reaction [Doxorubicin results in increased membrane lipid catabolic process], in Microsomes, Liver (PMID 3194911)
- Acetylcysteine inhibits the reaction [Doxorubicin results in increased membrane lipid catabolic process], in Heart (PMID 3194911)
- Acetylcysteine inhibits the reaction [Doxorubicin results in increased membrane lipid catabolic process], in Liver (PMID 21104935)
- alpha-Tocopherol inhibits the reaction [Doxorubicin promotes the reaction [[NADP co-treated with Iron] results in increased membrane lipid catabolic process]], in Microsomes, Liver (PMID 3169265)
- beta Carotene inhibits the reaction [Doxorubicin promotes the reaction [[NADP co-treated with Iron] results in increased membrane lipid catabolic process]], in Microsomes, Liver (PMID 3169265)
- [Doxorubicin co-treated with NADP] results in increased membrane lipid catabolic process, in Liver, Microsomes (PMID 2543512)
- Doxorubicin promotes the reaction [[NADP co-treated with Iron] results in increased membrane lipid catabolic process], in Microsomes, Liver (PMID 3169265)
- Doxorubicin results in increased membrane lipid catabolic process, in Liver, Microsomes (PMID 7744298)
- Doxorubicin results in increased membrane lipid catabolic process, in Heart, Cell Membrane (PMID 8470886)
- Doxorubicin results in increased membrane lipid catabolic process, in Brain, Cell Membrane (PMID 8470886)
- Doxorubicin results in increased membrane lipid catabolic process, in Microsomes, Liver (PMID 3194911)
- Doxorubicin results in increased membrane lipid catabolic process, in Heart (PMID 3194911)
- Doxorubicin results in increased membrane lipid catabolic process, in Liver (PMID 21104935)
- Doxorubicin results in increased membrane lipid catabolic process, in Embryo, Mammalian, Myocytes, Cardiac, Cells, Cultured (PMID 24072175)
- Doxorubicin results in increased membrane lipid catabolic process, in Kidney (PMID 35987278)
- Doxorubicin results in increased membrane lipid catabolic process, in Hippocampus (PMID 31010378)
- Doxorubicin results in increased membrane lipid catabolic process, in Myocytes, Cardiac (PMID 30636491)
- [Doxorubicin results in increased membrane lipid catabolic process] which results in increased abundance of 4-hydroxy-2-nonenal, in Liver (PMID 26825964)
- [Doxorubicin results in increased membrane lipid catabolic process] which results in increased abundance of 4-hydroxy-2-nonenal, in Kidney (PMID 26825964)
- [Doxorubicin results in increased membrane lipid catabolic process] which results in increased abundance of Thiobarbituric Acid Reactive Substances, in Heart (PMID 26818447)
- [Glutathione co-treated with Tocopherols] inhibits the reaction [Doxorubicin results in increased membrane lipid catabolic process], in Liver, Microsomes (PMID 7744298)
- Iron affects the reaction [[Doxorubicin co-treated with NADP] results in increased membrane lipid catabolic process], in Liver, Microsomes (PMID 2543512)
- Metformin inhibits the reaction [[Doxorubicin results in increased membrane lipid catabolic process] which results in increased abundance of Thiobarbituric Acid Reactive Substances], in Heart (PMID 26818447)
- Quercetin affects the reaction [Doxorubicin results in increased membrane lipid catabolic process], in Myocytes, Cardiac (PMID 30636491)
- retinol palmitate inhibits the reaction [Doxorubicin results in increased membrane lipid catabolic process], in Heart, Cell Membrane (PMID 8470886)
- retinol palmitate inhibits the reaction [Doxorubicin results in increased membrane lipid catabolic process], in Brain, Cell Membrane (PMID 8470886)
- rhodioloside inhibits the reaction [Doxorubicin results in increased membrane lipid catabolic process], in Embryo, Mammalian, Myocytes, Cardiac, Cells, Cultured (PMID 24072175)
- sesamin inhibits the reaction [[Doxorubicin results in increased membrane lipid catabolic process] which results in increased abundance of 4-hydroxy-2-nonenal], in Liver (PMID 26825964)
- sesamin inhibits the reaction [[Doxorubicin results in increased membrane lipid catabolic process] which results in increased abundance of 4-hydroxy-2-nonenal], in Kidney (PMID 26825964)
- Sitagliptin Phosphate inhibits the reaction [[Doxorubicin results in increased membrane lipid catabolic process] which results in increased abundance of Thiobarbituric Acid Reactive Substances], in Heart (PMID 26818447)
- tannic acid inhibits the reaction [Doxorubicin results in increased membrane lipid catabolic process], in Kidney (PMID 35987278)
- Vitamin A inhibits the reaction [Doxorubicin promotes the reaction [[NADP co-treated with Iron] results in increased membrane lipid catabolic process]], in Microsomes, Liver (PMID 3169265)
- Doxorubicin results in decreased membrane organization, in Myocytes, Cardiac, Cells, Cultured (PMID 28099878)
- Doxorubicin results in increased micronucleus organization, in Myoblasts, Cell Line (PMID 30557669)
- [[Glucose deficiency co-treated with Galactose co-treated with Pyruvic Acid] results in increased mitochondrial ATP synthesis coupled electron transport] which affects the susceptibility to Doxorubicin, in Myoblasts, Cardiac, Cell Line (PMID 25997894)
- corilagin inhibits the reaction [[Doxorubicin affects mitochondrial calcium ion homeostasis] which results in increased abundance of Calcium], in Heart, Mitochondria (PMID 34605098)
- Doxorubicin affects mitochondrial calcium ion homeostasis, in Heart, Mitochondria (PMID 34605098)
- [Doxorubicin affects mitochondrial calcium ion homeostasis] which results in increased abundance of Calcium, in Heart, Mitochondria (PMID 34605098)
- 3,8-dihydroxy-6H-dibenzo(b,d)pyran-6-one inhibits the reaction [[Doxorubicin affects regulation of mitochondrial membrane potential] which results in increased mitochondrial depolarization], in Myoblasts, Cardiac, Cell Line, Transformed, Mitochondria (PMID 39725191)
- 3,8-dihydroxy-6H-dibenzo(b,d)pyran-6-one inhibits the reaction [Doxorubicin results in increased mitochondrial depolarization], in Myoblasts, Cardiac, Cell Line, Transformed, Mitochondria (PMID 39725191)
- 5-amino-7-(cyclohexylamino)-1-ethyl-6-fluoro-4-oxo-1,4-dihydroquinoline-3-carboxylic acid inhibits the reaction [Doxorubicin results in increased mitochondrial depolarization], in Myocytes, Cardiac, Cells, Cultured, Mitochondrial Membranes (PMID 32075913)
- [Doxorubicin affects regulation of mitochondrial membrane potential] which results in increased mitochondrial depolarization, in Myocytes, Cardiac, Cell Line, Mitochondria (PMID 39089415)
- [Doxorubicin affects regulation of mitochondrial membrane potential] which results in increased mitochondrial depolarization, in Myoblasts, Cardiac, Cell Line, Transformed, Mitochondria (PMID 39725191)
- Doxorubicin results in increased mitochondrial depolarization, in Heart, Myoblasts, Cell Line, Mitochondrial Membranes (PMID 32525084)
- Doxorubicin results in increased mitochondrial depolarization, in Myocytes, Cardiac, Cells, Cultured, Mitochondrial Membranes (PMID 32075913)
- Doxorubicin results in increased mitochondrial depolarization, in Myocytes, Cardiac, Cell Line, Mitochondria (PMID 39089415)
- Doxorubicin results in increased mitochondrial depolarization, in Myoblasts, Cardiac, Cell Line, Transformed, Mitochondria (PMID 39725191)
- Glycyrrhizic Acid inhibits the reaction [Doxorubicin results in increased mitochondrial depolarization], in Heart, Myoblasts, Cell Line, Mitochondrial Membranes (PMID 32525084)
- Micafungin inhibits the reaction [[Doxorubicin affects regulation of mitochondrial membrane potential] which results in increased mitochondrial depolarization], in Myocytes, Cardiac, Cell Line, Mitochondria (PMID 39089415)
- Micafungin inhibits the reaction [Doxorubicin results in increased mitochondrial depolarization], in Myocytes, Cardiac, Cell Line, Mitochondria (PMID 39089415)
- Doxorubicin results in decreased mitochondrial DNA replication, in Heart (PMID 28865727, 35093381)
- Doxorubicin results in decreased mitochondrial DNA replication, in Heart, Myoblasts, Cell Line, Mitochondria (PMID 35093381)
- Melatonin inhibits the reaction [Doxorubicin results in decreased mitochondrial DNA replication], in Heart, Myoblasts, Cell Line, Mitochondria (PMID 35093381)
- Melatonin inhibits the reaction [Doxorubicin results in decreased mitochondrial DNA replication], in Heart (PMID 35093381)
- Verteporfin inhibits the reaction [Melatonin inhibits the reaction [Doxorubicin results in decreased mitochondrial DNA replication]], in Heart (PMID 35093381)
- Doxorubicin results in decreased mitochondrial electron transport, succinate to ubiquinone, in Mitochondria, Liver (PMID 28642010)
- Doxorubicin results in increased mitochondrial fission, in Myoblasts, Cardiac, Cell Line, Mitochondria (PMID 32434049)
- PRKN protein inhibits the reaction [Doxorubicin results in increased mitochondrial fission], in Myoblasts, Cardiac, Cell Line, Mitochondria (PMID 32434049)
- YAP1 protein inhibits the reaction [Doxorubicin results in increased mitochondrial fission], in Myoblasts, Cardiac, Cell Line, Mitochondria (PMID 32434049)
- Doxorubicin results in increased mitochondrial fragmentation involved in apoptotic process, in Myocytes, Cardiac, Cells, Cultured (PMID 18006463)
- Doxorubicin results in decreased mitochondrial membrane organization, in Myocytes, Cardiac, Cells, Cultured (PMID 30377735)
- SFRP1 protein affects the reaction [Doxorubicin results in decreased mitochondrial membrane organization], in Myocytes, Cardiac, Cells, Cultured (PMID 30377735)
- Doxorubicin affects mitochondrial permeability transition pore complex, in Embryo, Mammalian, Heart Ventricles, Cell Line (PMID 34358621)
- Phosphocreatine inhibits the reaction [Doxorubicin affects mitochondrial permeability transition pore complex], in Embryo, Mammalian, Heart Ventricles, Cell Line (PMID 34358621)
- 3,4-dihydroxyphenylethanol inhibits the reaction [Doxorubicin results in decreased mitochondrion organization], in Heart (PMID 24727461)
- betanin inhibits the reaction [Doxorubicin results in decreased mitochondrion organization], in Myocytes, Cardiac, Cells, Cultured, Mitochondria (PMID 34105389)
- caryophyllene inhibits the reaction [Doxorubicin results in decreased mitochondrion organization], in Heart, Myofibrils (PMID 30836069)
- Cyclosporine inhibits the reaction [Doxorubicin results in decreased mitochondrion organization], in Myocytes, Cardiac, Cells, Cultured, Mitochondria (PMID 34105389)
- Doxorubicin results in decreased mitochondrion organization, in Heart, Mitochondria (PMID 22666520)
- Doxorubicin results in decreased mitochondrion organization, in Heart (PMID 24727461)
- Doxorubicin results in decreased mitochondrion organization, in Heart, Myofibrils (PMID 30836069)
- Doxorubicin results in decreased mitochondrion organization, in Myocytes, Cardiac, Mitochondria (PMID 35093381)
- Doxorubicin results in decreased mitochondrion organization, in Myocytes, Cardiac, Cells, Cultured, Mitochondria (PMID 34105389)
- iodopravadoline inhibits the reaction [caryophyllene inhibits the reaction [Doxorubicin results in decreased mitochondrion organization]], in Heart, Myofibrils (PMID 30836069)
- Melatonin inhibits the reaction [Doxorubicin results in decreased mitochondrion organization], in Myocytes, Cardiac, Mitochondria (PMID 35093381)
- Metformin inhibits the reaction [Doxorubicin results in decreased mitochondrion organization], in Heart, Mitochondria (PMID 22666520)
- Verteporfin inhibits the reaction [Melatonin inhibits the reaction [Doxorubicin results in decreased mitochondrion organization]], in Myocytes, Cardiac, Mitochondria (PMID 35093381)
- [Doxorubicin results in increased negative regulation of mitotic cell cycle] which results in decreased mitotic S phase, in Myoblasts, Cell Line (PMID 30557669)
- Doxorubicin results in decreased multicellular organismal homeostasis, in Serum (PMID 31376360)
- [Doxorubicin results in decreased multicellular organismal homeostasis] which results in decreased expression of ALB protein, in Serum (PMID 31376360)
- [Doxorubicin results in decreased multicellular organismal homeostasis] which results in increased protein metabolic process, in Serum (PMID 31376360)
- Nicorandil inhibits the reaction [Doxorubicin results in decreased multicellular organismal homeostasis], in Serum (PMID 31376360)
- Nicorandil inhibits the reaction [[Doxorubicin results in decreased multicellular organismal homeostasis] which results in decreased expression of ALB protein], in Serum (PMID 31376360)
- Nicorandil inhibits the reaction [[Doxorubicin results in decreased multicellular organismal homeostasis] which results in increased protein metabolic process], in Serum (PMID 31376360)
- corilagin inhibits the reaction [Doxorubicin results in decreased NADH dehydrogenase activity], in Heart, Mitochondria (PMID 34605098)
- Doxorubicin results in decreased NADH dehydrogenase activity, in Heart, Mitochondria (PMID 34605098)
- Doxorubicin affects NADP metabolic process, in Myocytes, Cardiac, Cell Line, Transformed (PMID 36805482)
- [Doxorubicin affects NADP metabolic process] which results in decreased abundance of NADP, in Myocytes, Cardiac, Cell Line, Transformed (PMID 36805482)
